A drug

## Properties
Formula: C18H14F4N2O4S
Exact mass: 430.0610
Mol weight: 430.37

## Efficacy
Antineoplastic, Androgen receptor antagonist

## Diseases
Prostate cancer

## Targets
NR3C4 (AR)

## Pathways of the targets
Pathways in cancer (hsa05200)
Prostate cancer (hsa05215)

## Networks
Prostate cancer (nt06272)

## Interactions
CYP inhibition: CYP3A4

## Class
Antineoplastic
DG01591  Androgen receptor antagonist
DG01624  Flutamide-type antiandrogen
Metabolizing enzyme inhibitor
DG02852  CYP3A/CYP3A4 inhibitor
DG01522  CYP3A4 inhibitor

Name of this drug: Bicalutamide (JP19/USP/INN)
KEGG drug D00961
Also called: Casodex (TN)

## Classification
Anatomical Therapeutic Chemical (ATC) classification > L ANTINEOPLASTIC AND IMMUNOMODULATING AGENTS > L02 ENDOCRINE THERAPY > L02B HORMONE ANTAGONISTS AND RELATED AGENTS > L02BB Anti-androgens > L02BB03 Bicalutamide
USP drug classification > Antineoplastics > Antiandrogens > Bicalutamide
Therapeutic category of drugs in Japan > 4  Agents affecting cellular function > 42  Antineoplastics > 429  Miscellaneous > 4291  Other Antitumors
Drug groups > Antineoplastic > DG01591  Androgen receptor antagonist > DG01624  Flutamide-type antiandrogen
Drug groups > Metabolizing enzyme inhibitor > DG02852  CYP3A/CYP3A4 inhibitor > DG01522  CYP3A4 inhibitor
Drug classes > Antineoplastic > DG01591  Androgen receptor antagonist
Target-based classification of drugs > Nuclear receptors > Estrogen like receptors > 3-Ketosteroid receptor > NR3C4 (AR)
Drugs listed in the Japanese Pharmacopoeia > Chemicals
Drug metabolizing enzymes and transporters [br08309.html] > Drug metabolizing enzymes

## Comment
Same as: C08160
Therapeutic category: 4291
ATC code: L02BB03
Product: D00961<JP/US>

## Cross-references
CAS: 90357-06-5
PubChem: 7848024
ChEBI: 3090
PDB-CCD: 0U9[PDBj]
LigandBox: D00961
J-GLOBAL: J391.515H
